Organism: Homo sapiens
Source: HGNC, functional category of intercellular communication
Parent category: ion channel

Members (4):
- SCNN1A, SCNN1B, SCNN1D, SCNN1G

Category: epithelial sodium